arabinogalactan degradation locus of Maribacter sp. MAR_2009_72 (PUL0739)
============================================================

Experimentally studied polysaccharide utilization locus (dbCAN-PUL).
Substrate: arabinogalactan
Direction: degradation
Organism: Maribacter sp. MAR_2009_72
Genome: NZ_VISB01000001.1, 3898483-3974612
Loci: JM81_RS16360-JM81_RS16640 (JM81_3334-JM81_3392)
Evidence: mass spectrometry, SDS-PAGE, growth assay
PMID: 38569650
CAZyme families: CE12,GH105,GH140,GH177,GH179,GH28,GH43_10|CBM91,GH43_19|GH43_34,GH51_1,PL10_1|CE8,PL1_2
Paper: Proteomic insight into arabinogalactan utilization by particle-associated Maribacter sp. MAR_2009_72. 38569650, FEMS Microbiol Ecol. 2024 Apr 10;100(5):fiae045. doi: 10.1093/femsec/fiae045.

Arabinose and galactose are major, rapidly metabolized components of marine particulate and dissolved organic matter. In this study, we observed for the first time large microbiomes for the degradation of arabinogalactan and report a detailed investigation of arabinogalactan utilization by the flavobacterium Maribacter sp. MAR_2009_72. Cellular extracts hydrolysed arabinogalactan in vitro. Comparative proteomic analyses of cells grown on arabinogalactan, arabinose, galactose, and glucose revealed the expression of specific proteins in the presence of arabinogalactan, mainly glycoside hydrolases (GH). Extracellular glycan hydrolysis involved five alpha-l-arabinofuranosidases affiliating with glycoside hydrolase families 43 and 51, four unsaturated rhamnogalacturonylhydrolases (GH105) and a protein with a glycoside hydrolase family-like domain. We detected expression of three induced TonB-dependent SusC/D transporter systems, one SusC, and nine glycoside hydrolases with a predicted periplasmatic location. These are affiliated with the families GH3, GH10, GH29, GH31, GH67, GH78, and GH115. The genes are located outside of and within canonical polysaccharide utilization loci classified as specific for arabinogalactan, for galactose-containing glycans, and for arabinose-containing glycans. The breadth of enzymatic functions expressed in Maribacter sp. MAR_2009_72 as response to arabinogalactan from the terrestrial plant larch suggests that Flavobacteriia are main catalysts of the rapid turnover of arabinogalactans in the marine environment.

Genes in order:

JM81_RS16360, 1-222 (-): hypothetical protein
JM81_RS16365 (kduI), 578-1414 (+): 5-dehydro-4-deoxy-D-glucuronate isomerase
JM81_RS16370, 1417-2202 (+): gluconate 5-dehydrogenase
JM81_RS16375 (uxaC), 2202-3620 (+): glucuronate isomerase
JM81_RS16380, 3644-4684 (+): signal transduction protein, PfkB
JM81_RS16385, 4756-5427 (+): bifunctional 4-hydroxy-2-oxoglutarate aldolase/2-dehydro-3-deoxy-phosphogluconate aldolase
JM81_RS16390, 5429-6409 (+): transporter, TC 2.A.56.1.5
JM81_RS16395, 6414-6872 (+): transporter, TC 2.A.56.1.5
JM81_RS16400, 6872-8167 (+): transporter, TC 2.A.56.1.5
JM81_RS16405, 8192-9628 (+): tagaturonate reductase
JM81_RS16410, 9645-11261 (+): UxaA family hydrolase
JM81_RS16415, 11277-12299 (-): transcription factor, LacI,DBD-SUPERFAMILY + 0036955
JM81_RS16420, 12607-14043 (-): CAZyme, PL1_2
JM81_RS16425, 14056-15501 (-): nucleoside hydrolase-like domain-containing protein
JM81_RS16430, 15543-17030 (-): CAZyme, GH140
JM81_RS16435, 17068-18525 (-): DUF1593 domain-containing protein
JM81_RS16440, 18538-19839 (-): nucleoside hydrolase-like domain-containing protein
JM81_RS16445, 19877-21505 (-): CAZyme, GH43_10 + CBM91
JM81_RS16450, 21541-22962 (-): CAZyme, GH28
JM81_RS16455, 24759-27878 (+): transporter, TC 1.B.14.6.1
JM81_RS16460, 27889-29544 (+): transporter, TC 8.A.46.1.6
JM81_RS16465, 29692-30681 (+): DUF4861 family protein
JM81_RS16470, 30689-31918 (+): CAZyme, GH105
JM81_RS16475, 31940-33184 (+): CAZyme, GH105
JM81_RS16480, 33372-34415 (+): CAZyme, GH179
JM81_RS16485 (pelA), 34471-36462 (+): CAZyme, PL10_1 + CE8
JM81_RS16490, 36519-37319 (+): signal transduction protein, AraC_binding,AraC_binding
JM81_RS16495, 37345-38085 (+): CAZyme, CE12
JM81_RS16500, 38132-39181 (+): alpha/beta hydrolase
JM81_RS16505, 39188-39880 (-): signal transduction protein, NUDIX
JM81_RS16510, 40087-42264 (+): CAZyme, GH43_19 + GH43_34
JM81_RS16515, 42269-43816 (+): CAZyme, GH51_1
JM81_RS16520, 43927-45600 (+): ribulokinase
JM81_RS16525, 45605-46306 (+): L-ribulose-5-phosphate 4-epimerase
JM81_RS16530 (araA), 46331-47830 (+): L-arabinose isomerase
JM81_RS16535, 47925-49031 (+): aldose epimerase family protein
JM81_RS16540, 49040-50659 (+): transporter, TC 2.A.21.3.19
JM81_RS16545, 50814-51632 (+): SDR family oxidoreductase
JM81_RS16550, 51686-52222 (-): YSC84-related protein
JM81_RS16555, 52491-52679 (+): hypothetical protein
JM81_RS16560, 52743-53576 (-): transporter, TC 2.A.7.28.11
JM81_RS16565, 53727-55775 (-): signal transduction protein, TPR_1,HisKA,HATPase_c
JM81_RS16570 (uxaC), 56021-57418 (-): glucuronate isomerase
JM81_RS16575, 57482-58411 (-): ThuA domain-containing protein
JM81_RS16580, 58421-59437 (-): transcription factor, LacI,DBD-SUPERFAMILY + 0036955
JM81_RS16585, 59693-62764 (+): transporter, TC 1.B.14.6.1
JM81_RS16590, 62777-64450 (+): transporter, TC 8.A.46.1.6
JM81_RS16595, 64625-65842 (+): PmoA family protein
JM81_RS16600, 65855-67231 (+): CAZyme, GH177
JM81_RS16605, 67368-68759 (+): putative oxidoreductase C-terminal domain-containing protein
JM81_RS16610, 68760-69578 (+): SDR family oxidoreductase
JM81_RS16615 (uxuA), 69664-70860 (+): mannonate dehydratase
JM81_RS16620, 70870-71895 (+): transporter, TC 2.A.56.1.5
JM81_RS16625, 71895-72368 (+): transporter, TC 2.A.56.1.5
JM81_RS16630, 72369-73679 (+): transporter, TC 2.A.56.1.5
JM81_RS16635, 73722-75956 (+): DUF7133 domain-containing protein